Caption: Proposed cell signaling pathway of noradrenergic influence on CRF transcription. Norepinephrine (NE) in the extracellular space binds to a G-protein coupled adrenergic receptor spanning the neuronal cell membrane (1). This ligand-receptor complex then activates the G protein, causing the alpha subunit to dissociate from the beta and gamma subunits (2). The activated alpha subunit of the G protein functions to activate the plasma membrane bound enzyme, adenylyl cyclase (3). Adenylyl cyclase synthesizes cyclic adenosine monophosphate (cAMP) from adenosine triphosphate (ATP) (4). cAMP binds to the regulatory subunits of cycle-AMP-dependent protein kinase (PKA) (5). This induces a conformational change causing the regulatory subunits to release the catalytic subunits, thereby activating the kinase activity of the catalytic subunits (6). Once the catalytic subunits are freed and active, they translocate into the nucleus of the cell to phosphorylate cAMP response element binding protein (CREB) (7). The regulatory subunits remain in the cytoplasm. Phosphorylated CREB (pCREB) then recruits a transcriptional co-activator called CREB-binding protein (CBP) (8). CBP recognizes the regulatory region of the target gene called the cAMP response element (CRE) and stimulates gene transcription (9). The culmination of this proposed cell signaling pathway is the transcription of CRF (10).
Paper: Evidence for β1-adrenergic receptor involvement in amygdalar corticotropin-releasing factor gene expression: implications for cocaine withdrawal. Carla A. Rudoy, et al. Neuropsychopharmacology. 2009 Apr;34(5):1135-1148. PMC3660858, F5
Pathway figure: Proposed cell signaling pathway of noradrenergic influence on CRF transcription
